AR-UBE3A complex
Homo sapiens, CORUM

E6-AP modulates the protein level of the androgen receptor (AR) because UBE3A (E6-AP) null mice demonstrate increased AR levels in androgen-responsive prostate tissues, and overexpression of E6-AP markedly reduces AR protein expression in cells in culture (PMID: 17940184).

Synonyms: AR-E6AP complex
Functions: nucleus; response to testosterone; positive regulation of DNA-templated transcription; cellular response to steroid hormone stimulus
Drugs: Using ChIP and luciferase reporter gene assays in LNCaP cells, it was shown that (the non-FDA approved drug) Metribolone (R1881) increases the formation and transcription activity of the AR-UBE3A complex (PMID: 16254014).
Cell line: LNCaP cells
Purification: chromatin immunoprecipitation assay
Reference: PMID 16254014

Subunits (2):
- AR (androgen receptor): Androgen receptor
- UBE3A (ubiquitin protein ligase E3A): Ubiquitin-protein ligase E3A
